PatZ
Escherichia coli, iPTMnet

Note: the organism is that of the substrates

Substrates (acetylation sites) (4):
- rpoA (RNA polymerase subunit alpha): K298 (UniProt); PMID 21696463
- dnaA (chromosomal replication initiator protein DnaA): K178 (UniProt); PMID 27484197
- rnb (RNase II): K501 (UniProt); PMID 26847092
- rnr (RNase R): K544 (UniProt); PMID 18723842
